A compound

## Reactions
- Cholest-4-en-3-one + Acceptor + H2O <=> this compound + Reduced acceptor (R12677, EC 1.17.99.10)

Name of this compound: 25-Hydroxycholest-4-en-3-one
KEGG compound C22325
